Ferrileghemoglobin (cpd12158) in ModelSEED biochemistry

formula C36H36FeN4O2, charge 5, mass 0.0; SMILES C=CC1=C(C)C2=Cc3c(C=C)c(C)c4[n]3[Fe+3]35[n]6c(c(C)c(CCC(C)=O)c6=CC6=[N+]3C(=C4)C(C)=C6CCC(C)=O)=CC1=[N+]25; InChIKey JUHHELWFFQBSLO-PVPKHRJZSA-N

KEGG C02683; MetaCyc CPD-10494

Consumed in:
- NADH + 2 Ferrileghemoglobin => NAD + H+ + 2 Ferroleghemoglobin (rxn05773, EC 1.6.2.6)
- NADPH + 2 Ferrileghemoglobin => NADP + H+ + 2 Ferroleghemoglobin (rxn05775, EC 1.6.2.6)
- 2 Ferrileghemoglobin + NADH-P-OR-NOP <=> H+ + 2 Ferroleghemoglobin + NAD-P-OR-NOP (rxn20028, EC 1.6.2.6)